Pathway: LPS lipid A biosynthesis
Organism: Wolinella succinogenes (strain ATCC 29543 / DSM 1740 / CCUG 13145 / JCM 31913 / LMG 7466 / NCTC 11488 / FDC 602W) (Vibrio succinogenes)

Class: Bacterial outer membrane biogenesis

Member: Bifunctional protein GlmU, gene glmU (WS2089), UniProt Q7M7T9, EC 2.7.7.23, 2.3.1.157
  alpha-D-glucosamine 1-phosphate + acetyl-CoA = N-acetyl-alpha-D-glucosamine 1-phosphate + CoA + H(+) [RHEA:13725]
  N-acetyl-alpha-D-glucosamine 1-phosphate + UTP + H(+) = UDP-N-acetyl-alpha-D-glucosamine + diphosphate [RHEA:13509]
  Cofactors: Mg(2+)
  Location: Cytoplasm
  Function: Catalyzes the last two sequential reactions in the de novo biosynthetic pathway for UDP-N-acetylglucosamine (UDP-GlcNAc). The C-terminal domain catalyzes the transfer of acetyl group from acetyl coenzyme A to glucosamine-1-phosphate (GlcN-1-P) to produce N-acetylglucosamine-1-phosphate (GlcNAc-1-P), which is converted into UDP-GlcNAc by the transfer of uridine 5-monophosphate (from uridine 5-triphosphate), a reaction catalyzed by the N-terminal domain.
  Evidence for the pathway: by sequence model
Member: UDP-3-O-acylglucosamine N-acyltransferase, gene lpxD (WS0101), UniProt Q7MAQ2, EC 2.3.1.191
  a UDP-3-O-[(3R)-3-hydroxyacyl]-alpha-D-glucosamine + a (3R)-hydroxyacyl-[ACP] = a UDP-2-N,3-O-bis[(3R)-3-hydroxyacyl]-alpha-D-glucosamine + holo-[ACP] + H(+) [RHEA:53836]
  Evidence for the pathway: by sequence model
